Target: GFI1B
Organism: Homo sapiens
Identifier: Q5VTD9
Protein name: Zinc finger protein Gfi-1b

Regulation collected from pathway and interaction resources:
- KALRN (Kalirin) acts on GFI1B [HPRD, PhosphoPoint, SPIKE; PMID 16713569]
- TAF1 (Transcription initiation factor TFIID subunit 1) acts on GFI1B [HPRD, PhosphoPoint, SPIKE; PMID 16713569]
- GATA1 (Erythroid transcription factor) induces transcription of GFI1B [DoRothEA-A, ExTRI, HTRI, HTRIdb, NTNU.Curated, SIGNOR, TRRUST, DoRothEA confidence A; PMID 15280509, 16177182, 19522008, 19965638, 20564185]
- GFI1B (Zinc finger protein Gfi-1b) induces transcription of GFI1B [ExTRI, HTRI, HTRIdb, NTNU.Curated, ReMap, DoRothEA confidence B; PMID 15718298, 16177182, 19522008, 19773260, 23308270]
- GFI1 (Zinc finger protein Gfi-1) induces transcription of GFI1B [DoRothEA-A, ExTRI, FANTOM4, HTRI, HTRIdb, DoRothEA confidence A; PMID 15131254, 15718298, 16177182, 19522008]
- GATA2 (Endothelial transcription factor GATA-2) induces transcription of GFI1B [ExTRI, HTRI, HTRIdb, NTNU.Curated, DoRothEA confidence D; PMID 19522008]
- HMGB2 (High mobility group protein B2) induces transcription of GFI1B [ExTRI, SIGNOR, TRRUST; PMID 19965638]
- NFYA (Nuclear transcription factor Y subunit alpha) induces transcription of GFI1B [SIGNOR, TRRUST, DoRothEA confidence D; PMID 19965638]
- NFYB (Nuclear transcription factor Y subunit beta) induces transcription of GFI1B [SIGNOR, TRRUST, DoRothEA confidence D; PMID 19965638]
- NFYC (Nuclear transcription factor Y subunit gamma) induces transcription of GFI1B [SIGNOR, TRRUST, DoRothEA confidence D; PMID 19965638]
- POU2F1 (POU domain, class 2, transcription factor 1) induces transcription of GFI1B [ExTRI, NTNU.Curated, SIGNOR, TRRUST, DoRothEA confidence D; PMID 19965638]
- Binding partners, no direction known: ACTN1 [HPRD, SPIKE; PMID 16713569]; AGRN [HPRD, SPIKE; PMID 16713569]; AJUBA [HPRD, SPIKE; PMID 16713569]; ANKS3 [HPRD, SPIKE; PMID 16713569, 17145710]; ATXN2 [HPRD, SPIKE; PMID 16713569]; BABAM2 [HPRD, InnateDB, SPIKE; PMID 16713569]; BECN1 [HPRD, SPIKE; PMID 16713569]; BEGAIN [HPRD, SPIKE; PMID 16713569]; BEND5 [HPRD, SPIKE; PMID 16713569]; BRCA1 [HPRD, SPIKE; PMID 16713569]; CCDC136 [HPRD, SPIKE; PMID 16713569]; CCDC85B [HPRD, SPIKE; PMID 16713569, 17145710]; CENPB [HPRD, SPIKE; PMID 16713569]; COPS5 [HPRD, SPIKE; PMID 16713569]; CPAP [HPRD, Lit-BM-17, SPIKE; PMID 16713569]; DNAJA3 [HPRD, SPIKE; PMID 16713569]; DTNA [HPRD, SPIKE; PMID 16713569]; DZANK1 [HPRD, SPIKE; PMID 16713569]; EFEMP1 [HPRD, SPIKE; PMID 16713569]; EFEMP2 [HPRD, SPIKE; PMID 16713569]; EGFL7 [HPRD, SPIKE; PMID 16713569]; FBLN1 [HPRD, SPIKE; PMID 16713569]; FBLN5 [HPRD, SPIKE; PMID 16713569]; GPAT4 [HPRD, SPIKE; PMID 16713569, 17145710]; GRN [HPRD, SPIKE; PMID 16713569]; HDAC1 [SPIKE; PMID 12874834]; HDAC2 [SPIKE; PMID 12874834]; HDAC3 [SPIKE; PMID 12874834]; HECW1 [HPRD, SPIKE; PMID 16713569]; HGS [HPRD, SPIKE; PMID 16713569]
- Binding partners, no direction known: HNRNPK [HPRD, SPIKE; PMID 16713569]; HSPG2 [HPRD, SPIKE; PMID 16713569]; IFFO1 [HPRD, SPIKE; PMID 16713569]; JAG2 [HPRD, Lit-BM-17, SPIKE; PMID 16713569]; KIF17 [HPRD, SPIKE; PMID 16713569]; LAMB1 [HPRD, SPIKE; PMID 16713569]; LTBP4 [HPRD, SPIKE; PMID 16713569]; LZTS2 [HPRD, SPIKE; PMID 16713569]; MATR3 [HPRD, SPIKE; PMID 16713569]; MEGF6 [HPRD, SPIKE; PMID 16713569, 17145710]; MEGF8 [HPRD, SPIKE; PMID 16713569, 17145710]; MID2 [HPRD, SPIKE; PMID 16713569]; MON1A [HPRD, SPIKE; PMID 16713569]; MYH14 [HPRD, SPIKE; PMID 16713569]; NELL1 [HPRD, SPIKE; PMID 16713569]; NELL2 [HPRD, Lit-BM-17, SPIKE; PMID 16713569]; NOTCH1 [HPRD, SPIKE; PMID 16713569]; NSMF [HPRD, SPIKE; PMID 16713569]; PDE4DIP [HPRD, SPIKE; PMID 16713569]; PDLIM5 [HPRD, SPIKE; PMID 16713569]; PDZD4 [HPRD, SPIKE; PMID 16713569]; PHC2 [HPRD, SPIKE; PMID 16713569]; PICK1 [HPRD, SPIKE; PMID 16713569]; POLR1H [HPRD, SPIKE; PMID 16713569]; PSMA3 [HPRD, SPIKE; PMID 16713569]; RAB11FIP4 [HPRD, SPIKE; PMID 16713569]; RCHY1 [HPRD, SPIKE; PMID 16713569]; RINT1 [HPRD, SPIKE; PMID 16713569, 17145710]; RNF31 [HPRD, SPIKE; PMID 16713569]; RUNDC3A [HPRD, SPIKE; PMID 16713569]
- Binding partners, no direction known: TLE5 [HPRD, SPIKE; PMID 16713569]; TMF1 [HPRD, SPIKE; PMID 16713569]; TNS2 [HPRD, SPIKE; PMID 16713569]; TRAF1 [HPRD, SPIKE; PMID 16713569]; TRIM27 [HPRD, SPIKE; PMID 16713569]; TRIP6 [HPRD, SPIKE; PMID 16713569]; TSPYL2 [HPRD, SPIKE; PMID 16713569]; TXNDC11 [HPRD, SPIKE; PMID 16713569]; USHBP1 [HPRD, SPIKE; PMID 16713569]; VSNL1 [HPRD, SPIKE; PMID 16713569]; ZNRF3 [HPRD, SPIKE; PMID 16713569]

Intercellular roles and location: intracellular